FOXA2 in prostate cancer
FOXA2 in cancer: from fundamental biology to clinical translation. Yongran Xia, et al. Front Oncol. 2026 May 28;16(NA). PMC13253384, F6

FOXA2 in prostate cancer. FOXA2 drives neuroendocrine transdifferentiation in prostate cancer through AP-1 cistrome rewiring, KIT pathway activation, and PHF8-mediated epigenetic upregulation. It also promotes bone metastasis and contributes to therapy resistance in neuroendocrine prostate cancer (NEPC)

Candidate Homo sapiens genes, from OCR of the figure and alias matching: FOXA2, KIT, PHF8
